Oxidative phosphorylation in Pappogeomys bulleri (Buller's pocket gopher)

Class: Energy metabolism

Member: Cytochrome c oxidase subunit 1, gene MT-CO1, UniProt Q6EGI0, EC 7.1.1.9
  4 Fe(II)-[cytochrome c] + O2 + 8 H(+)(in) => 4 Fe(III)-[cytochrome c] + 2 H2O + 4 H(+)(out) [RHEA:11436]
  Cofactors: heme, Cu cation
  Location: Mitochondrion inner membrane; Multi-pass membrane protein
  Evidence for the pathway: by similarity
